2-Fluoro-3-ureidopropionic acid (cpd16435) in ModelSEED biochemistry

formula C4H6FN2O3, charge -1, mass 149.0; SMILES NC(=O)NCC(F)C(=O)[O-]; InChIKey FKTHAKABFGARQH-UHFFFAOYSA-M

Synonyms: alpha-Fluoro-beta-ureidopropionic acid

KEGG C16631; BiGG aflburppa

Formed in:
- H2O + 5-Fluorodihydrouracil <=> H+ + 2-Fluoro-3-ureidopropionic acid (rxn11755, EC 3.5.2.2)
Consumed in:
- H2O + 2 H+ + 2-Fluoro-3-ureidopropionic acid => CO2 + NH3 + alpha-Fluoro-beta-alanine (rxn11756, EC 3.5.1.6)